Kinetic measurements of one enzymatic reaction
Aeromonas hydrophila: beta-lactamase (EC 3.5.2.6), Q6X1Y9. Source: An overview of the kinetic parameters of class B beta-lactamases (PMID 8471035).
  forward direction; rate law Michaelis-Menten; recombinant; pH 7, 30 °C; kcat 0.07 s^-1, Km(Cefotaxime) 2.6e-05 ± 3e-06 M, kcat/Km(Cefotaxime) 2700 M^-1 s^-1
Bacillus cereus: beta-lactamase (EC 3.5.2.6), blm (P04190). Source: Mutational analysis of the two zinc-binding sites of the Bacillus cereus 569/H/9 metallo-beta-lactamase (PMID 11964169).
  forward direction; cofactor Zn2+
  values for wildtype, pH 7.5, 30.0 °C: kcat/Km(Cefotaxime) 8.2e+05 M^-1 s^-1, kcat/Km(Cefotaxime) 1.3e+06 M^-1 s^-1
  values for mutant H196S, pH 7.5, 30.0 °C: kcat/Km(Cefotaxime) 4000 M^-1 s^-1, kcat/Km(Cefotaxime) 1.45e+04 M^-1 s^-1
  values for mutant H263S, pH 7.5, 30.0 °C: kcat/Km(Cefotaxime) 0 M^-1 s^-1, kcat/Km(Cefotaxime) 2500 M^-1 s^-1
  values for mutant C221S, pH 7.5, 30.0 °C: kcat/Km(Cefotaxime) 1000 M^-1 s^-1, kcat/Km(Cefotaxime) 1.3e+05 M^-1 s^-1
  values for mutant C221A, pH 7.5, 30.0 °C: kcat/Km(Cefotaxime) 650 M^-1 s^-1, kcat/Km(Cefotaxime) 2e+05 M^-1 s^-1
Bacillus cereus: beta-lactamase (EC 3.5.2.6), blm (P04190). Source: Analysis of the importance of the metallo-beta-lactamase active site loop in substrate binding and catalysis (PMID 12725860).
  forward direction; rate law Michaelis-Menten; recombinant; pH 7.5, 30 °C; Km(Cefotaxime) 2.4e-05 ± 1e-06 M, kcat 120 ± 30 s^-1, kcat/Km(Cefotaxime) 5e+06 M^-1 s^-1
  forward direction
Bacillus cereus: beta-lactamase (EC 3.5.2.6), blm (P04190). Source: Structural determinants of substrate binding to Bacillus cereus metallo-beta-lactamase (PMID 15140877).
  forward direction; rate law Michaelis-Menten; recombinant; pH 7.5, 15 °C; concentration(Cefotaxime) 1e-05 to 3e-05 M, concentration(unknown compound) 2e-05 to 6e-05 M, kcat 78 ± 6 s^-1, Km(Cefotaxime) 2.13e-05 ± 2.4e-06 M
Bacillus cereus: beta-lactamase (EC 3.5.2.6), blm (P04190). Source: Asp-120 locates Zn2 for optimal metallo-beta-lactamase activity (PMID 17426028).
  forward direction; rate law Michaelis-Menten; recombinant; pH 7.5, 30 °C; kcat 67 s^-1, Km(Cefotaxime) 4.2e-05 M, kcat/Km(Cefotaxime) 1.6e+06 M^-1 s^-1
  forward direction
  forward direction; rate law Michaelis-Menten; recombinant; pH 7.1, 30 °C; kcat 1.6 s^-1
Bacillus cereus: beta-lactamase (EC 3.5.2.6), P14488. Source: An overview of the kinetic parameters of class B beta-lactamases (PMID 8471035).
  forward direction; rate law Michaelis-Menten; pH 6, 30 °C; kcat/Km(Cefotaxime) 6.7e+05 M^-1 s^-1, Km(Cefotaxime) 9e-05 ± 1e-05 M, kcat 60 s^-1
Bacteroides fragilis: beta-lactamase (EC 3.5.2.6), ccrA (P25910). Source: Biochemical characterization of the metallo-beta-lactamase CcrA from Bacteroides fragilis TAL3636 (PMID 1510410).
  forward direction; rate law Michaelis-Menten; recombinant; pH 7.2, 25 °C; kcat 98 s^-1, Km(Cefotaxime) 2.2e-05 M
Bacteroides fragilis: beta-lactamase (EC 3.5.2.6), ccrA (P25910). Source: High-yield expression, purification, and characterization of active, soluble Bacteroides fragilis metallo-beta-lactamase, CcrA (PMID 9126607).
  forward direction; rate law Michaelis-Menten; recombinant; pH 7, 25 °C; concentration(unknown compound) 1.2e-09 M, Km(Cefotaxime) 8.7e-06 M, kcat 25 s^-1
Citrobacter freundii: beta-lactamase (EC 3.5.2.6).
  forward direction; pH 8.2; concentration(unknown compound) 6e-06 to 0.02 mg/ml, Km(Cefotaxime) 5e-09 ± 1e-09 M, kcat/Km(Cefotaxime) 3.4e-06 ± 1e-06 M^-1 s^-1, kcat 0.017 ± 0.002 s^-1, concentration(Cefotaxime) 4e-07 to 0.0002 M
Enterobacter cloacae: beta-lactamase (EC 3.5.2.6).
  forward direction; pH 8.2; concentration(unknown compound) 1e-05 to 0.04 mg/ml, kcat/Km(Cefotaxime) 1.5e-06 ± 1.6e-07 M^-1 s^-1, kcat 0.015 ± 0.004 s^-1, concentration(Cefotaxime) 2e-08 to 0.0002 M, Km(Cefotaxime) 1e-08 ± 4e-09 M
  forward direction; pH 8.2; concentration(Cefotaxime) 2e-08 to 0.0002 M, kcat 0.01 ± 0.003 s^-1, kcat/Km(Cefotaxime) 1e-06 ± 2e-07 M^-1 s^-1, concentration(unknown compound) 1e-05 to 0.04 mg/ml, Km(Cefotaxime) 1e-08 ± 7e-10 M
Enterobacter cloacae: beta-lactamase (EC 3.5.2.6), ampC (P05364). Source: Kinetics of turnover of cefotaxime by the Enterobacter cloacae P99 and GCl beta-lactamases: two free enzyme forms of the P99 beta-lactamase detected by a combination of pre- and post-steady state kinetics (PMID 14992604).
  forward direction; rate law Michaelis-Menten; pH 7.5, 25 °C; concentration(unknown compound) 1e-06 M, concentration(Cefotaxime) 2e-06 to 0.0001 M, kcat/Km(Cefotaxime) 2.3e+04 M^-1 s^-1, kcat 0.41 ± 0.02 s^-1, Km(Cefotaxime) 1.72e-05 M
  forward direction
Enterobacter cloacae: beta-lactamase (EC 3.5.2.6), nmcA (P52663). Source: A kinetic study of NMC-A beta-lactamase, an Ambler class A carbapenemase also hydrolyzing cephamycins (PMID 8807798).
  forward direction; recombinant; pH 7, 37 °C; Km(Cefotaxime) 0.000956 M, kcat 286 s^-1, kcat/Km(Cefotaxime) 0.3 M^-1 s^-1
Escherichia coli: beta-lactamase (EC 3.5.2.6).
  forward direction; recombinant; kcat/Km(Cefotaxime) 1e+05 M^-1 s^-1, Km(Cefotaxime) 0.00033 ± 2.6e-05 M, kcat 21 ± 3 s^-1
  forward direction; recombinant; kcat/Km(Cefotaxime) 1e+05 M^-1 s^-1, Km(Cefotaxime) 7.1e-05 ± 9e-06 M, kcat 9 ± 1 s^-1
  forward direction; pH 7, 37 °C; kcat/Km(Cefotaxime) 0 to 1e+04 M^-1 s^-1, kcat 1.5 ± 0.3 s^-1
  forward direction; pH 7, 37 °C; kcat/Km(Cefotaxime) 2e+06 M^-1 s^-1, Km(Cefotaxime) 0.0001 ± 1e-05 M, kcat 202 ± 20 s^-1
  forward direction; pH 8.2; Km(Cefotaxime) 1.7e-06 ± 3e-07 M, concentration(Cefotaxime) 1e-06 to 0.0002 M, concentration(unknown compound) 4e-06 to 0.02 mg/ml, kcat/Km(Cefotaxime) 1e-07 ± 1e-09 M^-1 s^-1, kcat 0.17 ± 0.04 s^-1
  forward direction; recombinant; Km(Cefotaxime) 0.000254 ± 2.3e-05 M, kcat 0.8 ± 0.2 s^-1, kcat/Km(Cefotaxime) 3000 M^-1 s^-1
  forward direction; recombinant; Km(Cefotaxime) 0.00032 ± 3.1e-05 M, kcat 10.6 ± 1 s^-1, kcat/Km(Cefotaxime) 3e+04 M^-1 s^-1
  forward direction; rate law Michaelis-Menten; recombinant; pH 7, 22 °C; Km(Cefotaxime) 0.00023 ± 5e-05 M, concentration(Cefotaxime) 3e-05 to 0.0002 M, kcat 0.18 ± 0.04 s^-1, kcat/Km(Cefotaxime) 780 ± 240 M^-1 s^-1
Escherichia coli: beta-lactamase (EC 3.5.2.6). Source: Kinetic properties of four plasmid-mediated AmpC beta-lactamases (PMID 16189104).
  forward direction; rate law Michaelis-Menten; recombinant; pH 7, 30 °C; kcat/Km(Cefotaxime) 7e+05 M^-1 s^-1, kcat 0.05 s^-1, Km(Cefotaxime) 7e-08 M
  forward direction; rate law Michaelis-Menten; recombinant; pH 7, 30 °C; kcat 2.7 s^-1, Km(Cefotaxime) 4e-06 M, kcat/Km(Cefotaxime) 6.7e+05 M^-1 s^-1
  forward direction; rate law Michaelis-Menten; recombinant; pH 7, 30 °C; kcat 0.01 s^-1, kcat/Km(Cefotaxime) 6.7e+05 M^-1 s^-1, Km(Cefotaxime) 1.5e-08 M
  forward direction; rate law Michaelis-Menten; recombinant; pH 7, 30 °C; kcat 0.004 s^-1, kcat/Km(Cefotaxime) 3.3e+06 M^-1 s^-1, Km(Cefotaxime) 1.2e-09 M
Escherichia coli: beta-lactamase (EC 3.5.2.6), ampC (P00811). Source: Catalytic mechanism of active-site serine beta-lactamases: role of the conserved hydroxy group of the Lys-Thr(Ser)-Gly triad (PMID 8042993).
  forward direction
  forward direction; rate law Michaelis-Menten; recombinant; kcat/Km(Cefotaxime) 1.7e+05 ± 1e+04 M^-1 s^-1, Km(Cefotaxime) 8.7e-07 ± 2e-08 M, kcat 0.15 ± 0.01 s^-1
  forward direction; rate law Michaelis-Menten; recombinant; unknown(Cefotaxime) 1.7e+05 ± 1e+04 M^-1 s^-1, unknown(Cefotaxime) 1.5e+05 ± 2000 M^-1 s^-1, kcat 0.15 ± 0.01 s^-1, rate const. 0.15 ± 0.01 s^-1
Escherichia coli: beta-lactamase (EC 3.5.2.6), bla (P62593). Source: Effects on substrate profile by mutational substitutions at positions 164 and 179 of the class A TEM(pUC19) beta-lactamase from Escherichia coli (PMID 10438473).
  forward direction; Kd(Cefotaxime) 0.0038 ± 0.0003 M
  forward direction
Escherichia coli: beta-lactamase (EC 3.5.2.6), bla (P62593). Source: Cephalosporin substrate specificity determinants of TEM-1 beta-lactamase (PMID 9360991).
  forward direction; kcat/Km(Cefotaxime) 2770 ± 660 M^-1 s^-1, concentration(Cefotaxime) 1e-05 to 0.0001 M
  forward direction
Escherichia coli: beta-lactamase (EC 3.5.2.6), bla (Q47066). Source: Crystal structure of extended-spectrum beta-lactamase Toho-1: insights into the molecular mechanism for catalytic reaction and substrate specificity expansion (PMID 12962487).
  forward direction; recombinant; pH 7, 30 °C; Km(Cefotaxime) 0.00012 M, kcat/Km(Cefotaxime) 2.1e+06 M^-1 s^-1, kcat 250 s^-1
Escherichia coli: beta-lactamase (EC 3.5.2.6), TEM-1 (Q6SJ61). Source: Catalytic mechanism of active-site serine beta-lactamases: role of the conserved hydroxy group of the Lys-Thr(Ser)-Gly triad (PMID 8042993).
  forward direction; kcat/Km(Cefotaxime) 1500 ± 100 M^-1 s^-1
  forward direction
Escherichia coli: beta-lactamase (EC 3.5.2.6), bla (Q8KSA6). Source: Molecular and kinetic comparison of the novel extended-spectrum beta-lactamases CTX-M-25 and CTX-M-26 (PMID 15561863).
  forward direction; recombinant; pH 7, 37 °C; Km(Cefotaxime) 2.8e-05 M, kcat 101 s^-1, kcat/Km(Cefotaxime) 3.6e+06 M^-1 s^-1
  forward direction; inhibited by Clavulanic acid; IC50(Clavulanic acid) 4.5e-07 M
Escherichia coli: beta-lactamase (EC 3.5.2.6), blaCTX-M-14 (Q9L5C7). Source: Biochemical characterisation of the CTX-M-14 beta-lactamase (PMID 17207608).
  forward direction; rate law Michaelis-Menten; recombinant; pH 7, 30 °C; kcat/Km(Cefotaxime) 3.4e+07 ± 4e+06 M^-1 s^-1, kcat 1400 ± 180 s^-1, Km(Cefotaxime) 4.1e-05 ± 3e-06 M
Fluoribacter gormanii: beta-lactamase (EC 3.5.2.6), blaFEZ-1 (Q9K578). Source: Probing the specificity of the subclass B3 FEZ-1 metallo-beta-lactamase by site-directed mutagenesis (PMID 15159411).
  forward direction; cofactor Zn2+; rate law Michaelis-Menten; recombinant; pH 6, 30 °C; concentration(Zn2+) 4e-07 M, kcat/Km(Cefotaxime) 2.4e+06 M^-1 s^-1, Km(Cefotaxime) 7e-05 M, kcat 170 s^-1
  forward direction; cofactor Zn2+
  forward direction; cofactor Zn2+; rate law Michaelis-Menten; recombinant; pH 6, 30 °C; kcat/Km(Cefotaxime) 6.1e+06 M^-1 s^-1, Km(Cefotaxime) 7e-05 M, concentration(Zn2+) 0.0001 M, kcat 430 s^-1
Homo sapiens: beta-lactamase (EC 3.5.2.6), HAGH (Q16775). Source: Design and evolution of new catalytic activity with an existing protein scaffold (PMID 16439663).
  forward direction
  values for mutant evMBL8, pH 7.4: Km(Cefotaxime) 0.000229 M, kcat(Cefotaxime) 0.042 s^-1, kcat/Km(Cefotaxime) 184 M^-1 s^-1
Klebsiella pneumoniae: beta-lactamase (EC 3.5.2.6).
  forward direction; rate law Michaelis-Menten; recombinant; pH 7, 37 °C; Km(Cefotaxime) 9e-06 ± 1e-06 M, Vmax 2.633e-06 ± 1.383e-06 mol s^-1 g^-1
  forward direction; rate law Michaelis-Menten; recombinant; pH 7, 30 °C; kcat/Km(Cefotaxime) 2.631e+06 ± 3.471e+05 M^-1 s^-1, kcat 84.84 ± 3.091 s^-1, Km(Cefotaxime) 3.194e-05 ± 8.9e-06 M
Klebsiella pneumoniae: beta-lactamase (EC 3.5.2.6), bla (P0AD64). Source: Role of Asp104 in the SHV beta-lactamase (PMID 16982784).
  forward direction
  values for mutant D104K,G238S, pH 9.0, 22.0 °C: Km(Cefotaxime) 2.6e-05 M, kcat(Cefotaxime) 0.5 s^-1
  values for mutant D104K, pH 7.4, 22.0 °C: Km(Cefotaxime) 0.000198 M, kcat(Cefotaxime) 1.7 s^-1, kcat/Km(Cefotaxime) 1e+04 M^-1 s^-1
  values for mutant D104K,G238S, pH 8.5, 22.0 °C: Km(Cefotaxime) 1.5e-05 M, kcat(Cefotaxime) 0.8 s^-1
  values for mutant D104K,G238S, pH 7.5, 22.0 °C: Km(Cefotaxime) 7e-06 M, kcat(Cefotaxime) 1.8 s^-1
  values for mutant G238S, pH 9.0, 22.0 °C: Km(Cefotaxime) 2.4e-05 M, kcat(Cefotaxime) 0.3 s^-1
  values for mutant G238S, pH 8.5, 22.0 °C: Km(Cefotaxime) 2.1e-05 M, kcat(Cefotaxime) 0.5 s^-1
  values for mutant D104K,G238S, pH 7.4, 22.0 °C: Km(Cefotaxime) 9e-06 M, kcat(Cefotaxime) 15 s^-1, kcat/Km(Cefotaxime) 1.7e+06 M^-1 s^-1
  values for mutant G238S, pH 7.4, 22.0 °C: Km(Cefotaxime) 1.8e-05 M, kcat(Cefotaxime) 11 s^-1, kcat/Km(Cefotaxime) 6e+05 M^-1 s^-1
Klebsiella pneumoniae: beta-lactamase (EC 3.5.2.6), blaCTX-M-26 (Q8GD10). Source: Molecular and kinetic comparison of the novel extended-spectrum beta-lactamases CTX-M-25 and CTX-M-26 (PMID 15561863).
  forward direction; recombinant; pH 7, 37 °C; kcat 120 s^-1, kcat/Km(Cefotaxime) 7.7e+05 M^-1 s^-1, Km(Cefotaxime) 0.00015 M
  forward direction; inhibited by Clavulanic acid
Klebsiella pneumoniae subsp. ozaenae: beta-lactamase (EC 3.5.2.6).
  forward direction; rate law Michaelis-Menten; recombinant; pH 7, 25 °C; Km(Cefotaxime) 1.3e-05 M
Morganella morganii: beta-lactamase (EC 3.5.2.6).
  forward direction; rate law Michaelis-Menten; recombinant; pH 7, 30 °C; kcat 0.032 ± 0.002 s^-1, Km(Cefotaxime) 2e-08 ± 1.6e-09 M, kcat/Km(Cefotaxime) 1.6e+06 ± 1e+05 M^-1 s^-1
Mycobacterium tuberculosis: beta-lactamase (EC 3.5.2.6), blaC (P9WKD3). Source: Irreversible inhibition of the Mycobacterium tuberculosis beta-lactamase by clavulanate (PMID 17915954).
  forward direction; rate law Michaelis-Menten; recombinant; Km(Cefotaxime) 0.00557 ± 0.00136 M, kcat/Km(Cefotaxime) 1150 ± 466.7 M^-1 s^-1, kcat 6.333 ± 2 s^-1, concentration(unknown compound) 1.7e-09 to 3e-07 M
Nocardia farcinica: beta-lactamase (EC 3.5.2.6), bla (Q5YXD6). Source: Biochemical-genetic analysis and distribution of FAR-1, a class A beta-lactamase from Nocardia farcinica (PMID 10390216).
  forward direction; recombinant; pH 7, 30 °C; kcat 5 s^-1, kcat/Km(Cefotaxime) 6e-09 M s^-1, Km(Cefotaxime) 0.0005 M
Nocardia farcinica: beta-lactamase (EC 3.5.2.6), bla (Q5YXD6). Source: Partial characterization of Nocardia farcinica beta-lactamases (PMID 8239595).
  forward direction; pH 7, 37 °C; Km(Cefotaxime) 0.000102 ± 1.3e-05 M, concentration(Cefotaxime) 1e-05 to 4e-05 M
Proteus mirabilis: beta-lactamase (EC 3.5.2.6), Q9F0F5. Source: Characterization of a new extended-spectrum beta-lactamase (TEM-87) isolated in Proteus mirabilis during an Italian survey (PMID 11850290).
  forward direction; rate law Michaelis-Menten; recombinant; pH 7, 30 °C; kcat 2.2 s^-1, kcat/Km(Cefotaxime) 4.1e+04 M^-1 s^-1, Km(Cefotaxime) 5.3e-05 M
Providencia stuartii: beta-lactamase (EC 3.5.2.6), bla TEM-60 (O68473). Source: Biochemical characterization of laboratory mutants of extended-spectrum beta-lactamase TEM-60 (PMID 15328132).
  forward direction
  values for mutant S164R, pH 7.0, 30.0 °C: Km(Cefotaxime) 0.00021 M, kcat(Cefotaxime) 0.45 s^-1, kcat/Km(Cefotaxime) 2000 M^-1 s^-1
Providencia stuartii: beta-lactamase (EC 3.5.2.6), bla TEM-60 (O68473). Source: Ceftazidime and aztreonam resistance in Providencia stuartii: characterization of a natural TEM-derived extended-spectrum beta-lactamase, TEM-60 (PMID 9624494).
  forward direction; rate law Michaelis-Menten; recombinant; Km(Cefotaxime) 3.1e-05 M, kcat 1.5 s^-1, kcat/Km(Cefotaxime) 5e+04 M^-1 s^-1
Pseudomonas aeruginosa: beta-lactamase (EC 3.5.2.6).
  forward direction; pH 8.2; concentration(Cefotaxime) 1e-06 to 0.0002 M, kcat/Km(Cefotaxime) 7.5e-07 ± 1e-08 M^-1 s^-1, Km(Cefotaxime) 2e-07 ± 3e-08 M, concentration(unknown compound) 6e-06 to 0.028 mg/ml, kcat 0.15 ± 0.03 s^-1
  forward direction; rate law Michaelis-Menten; recombinant; pH 7, 30 °C; Km(Cefotaxime) 0.000652 ± 3.1e-05 M, kcat/Km(Cefotaxime) 6.6e+04 ± 1000 M^-1 s^-1, kcat 43 ± 1.5 s^-1
Pseudomonas aeruginosa: beta-lactamase (EC 3.5.2.6), blaVIM-13 (Q2HY42). Source: Characterization of the new metallo-beta-lactamase VIM-13 and its integron-borne gene from a Pseudomonas aeruginosa clinical isolate in Spain (PMID 18644957).
  forward direction; cofactor Zn2+; rate law Michaelis-Menten; recombinant; pH 7.5, 25 °C; kcat 612 ± 120 s^-1, Km(Cefotaxime) 0.000233 ± 4.6e-05 M, kcat/Km(Cefotaxime) 2.6e+06 M^-1 s^-1, concentration(Zn2+) 5e-05 M
Pseudomonas aeruginosa: beta-lactamase (EC 3.5.2.6), bla(BEL1) (Q3SAW3). Source: BEL-1, a novel clavulanic acid-inhibited extended-spectrum beta-lactamase, and the class 1 integron In120 in Pseudomonas aeruginosa (PMID 16127048).
  forward direction; recombinant; pH 7, 30 °C; kcat/Km(Cefotaxime) 1.2e+05 M^-1 s^-1, kcat 30 s^-1, Km(Cefotaxime) 0.00025 M
Pseudomonas aeruginosa: beta-lactamase (EC 3.5.2.6), blaIMP-1 (Q79MP6). Source: Analysis of the importance of the metallo-beta-lactamase active site loop in substrate binding and catalysis (PMID 12725860).
  forward direction
  forward direction; rate law Michaelis-Menten; recombinant; pH 7.5, 30 °C; kcat 13.4 ± 1 s^-1, Km(Cefotaxime) 2.8e-06 ± 2e-07 M, kcat/Km(Cefotaxime) 4.8e+06 M^-1 s^-1
Pseudomonas aeruginosa: beta-lactamase (EC 3.5.2.6), blaIMP-1 (Q79MP6). Source: Design and evolution of new catalytic activity with an existing protein scaffold (PMID 16439663).
  forward direction; rate law Michaelis-Menten; recombinant; pH 7.4; concentration(unknown compound) 1e-06 to 2e-06 M, kcat/Km(Cefotaxime) 8.01e+05 M^-1 s^-1, kcat 6.3 ± 0.8 s^-1, Km(Cefotaxime) 7.9e-06 ± 1.2e-06 M, concentration(Cefotaxime) 2e-05 to 0.002 M
Pseudomonas aeruginosa: beta-lactamase (EC 3.5.2.6), blaVIM (Q9XAY4). Source: Characterization of the new metallo-beta-lactamase VIM-13 and its integron-borne gene from a Pseudomonas aeruginosa clinical isolate in Spain (PMID 18644957).
  forward direction; cofactor Zn2+; rate law Michaelis-Menten; recombinant; pH 7.5, 25 °C; kcat/Km(Cefotaxime) 7.18e+05 M^-1 s^-1, concentration(Zn2+) 5e-05 M, kcat 204 ± 26 s^-1, Km(Cefotaxime) 0.000285 ± 2.5e-05 M
Pseudomonas putida: beta-lactamase (EC 3.5.2.6), blaVIM-6 (Q8GCU7). Source: Characterisation of the metallo-beta-lactamase VIM-6 and its genetic support (PMID 18757180).
  forward direction; rate law Michaelis-Menten; recombinant; 30 °C; kcat 398 s^-1, Km(Cefotaxime) 1e-05 M, kcat/Km(Cefotaxime) 4.1e+07 M^-1 s^-1
Serratia fonticola: beta-lactamase (EC 3.5.2.6), P80545. Source: Characterization and amino acid sequence analysis of a new oxyimino cephalosporin-hydrolyzing class A beta-lactamase from Serratia fonticola CUV (PMID 9300809).
  forward direction; rate law Michaelis-Menten; recombinant; pH 7, 37 °C; kcat 920 s^-1, kcat/Km(Cefotaxime) 1.15e+07 M^-1 s^-1, Km(Cefotaxime) 8e-05 M
Serratia marcescens: beta-lactamase (EC 3.5.2.6), ampC (P18539). Source: Properties of a class C beta-lactamase from Serratia marcescens (PMID 3548700).
  forward direction; rate law Michaelis-Menten; pH 8.2, 30 °C; kcat/Km(Cefotaxime) 1.4e+05 M^-1 s^-1, kcat 1.7 ± 0.2 s^-1, concentration(Cefotaxime) 0.0002 M, Km(Cefotaxime) 1.2e-05 ± 3e-06 M
Shewanella livingstonensis: beta-lactamase (EC 3.5.2.6), bla (Q53BU1). Source: Genetic and biochemical characterization of the chromosome-encoded class B beta-lactamases from Shewanella livingstonensis (SLB-1) and Shewanella frigidimarina (SFB-1) (PMID 15772146).
  forward direction; rate law Michaelis-Menten; recombinant; pH 7, 30 °C; Km(Cefotaxime) 9e-06 M
Stenotrophomonas maltophilia: beta-lactamase (EC 3.5.2.6).
  forward direction; rate law Michaelis-Menten; pH 7, 35 °C; kcat 66 s^-1, Km(Cefotaxime) 2.6e-05 ± 3e-06 M, kcat/Km(Cefotaxime) 2.6e+06 M^-1 s^-1
  forward direction; rate law Michaelis-Menten; recombinant; pH 7, 25 °C; Km(Cefotaxime) 0.00016 ± 2e-05 M, concentration(Cefotaxime) 1.6e-05 to 0.0016 M, kcat 140 ± 9 s^-1, kcat/Km(Cefotaxime) 8.8e+05 M^-1 s^-1

Reaction: H2O + Cefotaxime <-> Substituted beta-amino acid (SABIO-RK)
MetaNetX Reaction: MNXR132886